a beta-D-Gal-(1<->1')-ceramide(in) = a beta-D-Gal-(1<->1')-ceramide(out)
Rhea reaction RHEA:86439

Left side:
- a beta-D-Gal-(1<->1')-ceramide [β-galactosylceramide] (inside): CHEBI:143593; formula C10H17NO8R2, charge 0; SMILES [1*]C(=O)N[C@@H](CO[C@@H]1O[C@H](CO)[C@H](O)[C@H](O)[C@H]1O)[C@@H]([2*])O
Right side:
- a beta-D-Gal-(1<->1')-ceramide [β-galactosylceramide] (outside): CHEBI:143593; formula C10H17NO8R2, charge 0; SMILES [1*]C(=O)N[C@@H](CO[C@@H]1O[C@H](CO)[C@H](O)[C@H](O)[C@H]1O)[C@@H]([2*])O
Reaction SMILES (left to right): [1*]C(=O)N[C@@H](CO[C@@H]1O[C@H](CO)[C@H](O)[C@H](O)[C@H]1O)[C@@H]([2*])O>>[1*]C(=O)N[C@@H](CO[C@@H]1O[C@H](CO)[C@H](O)[C@H](O)[C@H]1O)[C@@H]([2*])O
Status: approved, transport across a membrane, chemically balanced.

Literature: PMID:16908009, PMID:15329726, PMID:15901739, PMID:20804726
